MNXR184010: reaction in the MetaNetX namespace

Reaction: hn (MNXM162292) + a thymine-thymine (6-4) photoproduct in DNA (MNXM743822) = two adjacent thymidines in DNA (MNXM22076)
Not balanced or not checked.
Compounds:
- hn (MNXM162292; keggC:C00205)
- a thymine-thymine (6-4) photoproduct in DNA (MNXM743822; metacycM:CPD-20738), C20H24N4O18P3*2, charge -3, SMILES [*]OP(=O)([O-])OC[C@H]1O[C@@H]2C[C@@H]1OP(=O)([O-])OC[C@H]1O[C@H](C[C@@H]1OP(=O)([O-])O[*])N1C=C(C)C(=NC1=O)C1N2C(=O)NC(=O)[C@]1(C)O
- two adjacent thymidines in DNA (MNXM22076; metacycM:CPD-11643), C20H24N4O18P3*2, charge -3, SMILES [*]OP(=O)([O-])OC[C@H]1O[C@@H](N2C=C(C)C(=O)NC2=O)C[C@@H]1OP(=O)([O-])OC[C@H]1O[C@@H](N2C=C(C)C(=O)NC2=O)C[C@@H]1OP(=O)([O-])O[*]

The same reaction in each source database:
- ModelSEED rxn41365: hn + a thymine-thymine (6-4) photoproduct in DNA = thymidylyl-(3'-5')-thymidylate (in DNA)
